# pyrimidine 5'-nucleotidase
KEGG ortholog K25434
Symbol: pynA
EC: 3.1.3.-

Reactions catalysed
- CMP + H2O <=> Cytidine + Orthophosphate (R00511)
- UMP + H2O <=> Uridine + Orthophosphate (R00963)
- dTMP + H2O <=> Thymidine + Orthophosphate (R01569)
- dCMP + H2O <=> Deoxycytidine + Orthophosphate (R01664)
- dUMP + H2O <=> Deoxyuridine + Orthophosphate (R02102)

Pathways
- Pyrimidine metabolism (map00240)
- Metabolic pathways (map01100)
- Nucleotide metabolism (map01232)

Cross-references
- COG: COG1011

References
- Ulrych A et al. PynA is a pyrimidine 5'-nucleotidase that functions as an antimutator protein in Streptococcus pneumoniae. FEBS J 287:267-283 (2020) PMID:31437335
